Organism: Bos taurus
Type: enzyme
General function: Replication, recombination and repair

## Associated metabolites
trans-Aconitic acid

Protein: DEAD (Asp-Glu-Ala-Asp) box polypeptide 1 (gene DDX1, UniProt A7E3W7, BMDBP01644)